Inhibition of exosome biogenesis and secretion by Manumycin A in CRPC cells
Manumycin A suppresses exosome biogenesis and secretion via targeted inhibition of Ras/Raf/ERK1/2 signaling and hnRNP H1 in castration-resistant prostate cancer cells. Amrita Datta, et al. Cancer Lett. ;408:73-81. PMC5628151, Fig. 6

Schematic representation of inhibition of exosome biogenesis and secretion by Manumycin A in CRPC cells. The inhibition of Ras/Raf/ERK1/2 pathway by MA leads to transcriptional down-regulation of hnRNP H1. A decrease in hnRNP H1 transcripts leads to inhibition of exosome biogenesis and secretion by suppressing ALIX and Rab27a. (EE) early endosome; LE, late endosome; MVB, multivesicular bodies; ESCRT, endosomal sorting complex required for transport.
